Pathway figure: Schematic representation of the Slit/Robo signaling pathway in pancreatic cancer
Paper: Research Progress on Slit/Robo Pathway in Pancreatic Cancer: Emerging and Promising. Cheng Ding, et al. J Oncol. 2020;2020:2845906. PMC7341381, F2
Text mining of the figure suggests these Homo sapiens genes: TGFB1, TGFB2, TGFB3, ROBO2, HGF

Caption: The schematic representation of the Slit/Robo signaling pathway in pancreatic cancer. Robo2 suppresses the stroma of pancreatic cancer, including TGF-β and HGF.
